Type: protein
Organism: Homo sapiens

Curated causal relations that act on it:
1. YWHAE (14-3-3 protein epsilon) stabilizes [this protein] by binding.
  Evidence (PMID 19477150; Mus musculus): Here, we demonstrate that PKB/Akt directly phosphorylates NR2C on serine 1096 (S1096). In addition, we identify 14-3-3epsilon as an NR2C interactor, whose binding is dependent on S1096 phosphorylation. These data are all consistent with a model in which NR1 and NR2C oligomerize, PKB phosphorylates S1096, and 14-3-3ε binds to phosphorylated NR2C thereby promoting NR2C-containing NMDA receptor surface expression in cerebellar granule cells.
2. AKT (protein family: AKT1, AKT2, AKT3) up-regulates the activity of [this protein] by phosphorylation at Ser1081 (GSRPRHAsLPSSVAE).
  Evidence (PMID 19477150; Mus musculus, cerebellar granule cell): Here, we demonstrate that PKB/Akt directly phosphorylates NR2C on serine 1096 (S1096). In addition, we identify 14-3-3epsilon as an NR2C interactor, whose binding is dependent on S1096 phosphorylation. These data are all consistent with a model in which NR1 and NR2C oligomerize, PKB phosphorylates S1096, and 14-3-3ε binds to phosphorylated NR2C thereby promoting NR2C-containing NMDA receptor surface expression in cerebellar granule cells.

Regulated entity: GRIN2C
Identifier: Q14957
Protein name: Glutamate receptor ionotropic, NMDA 2C